TP53RK
Type: protein
Organism: Homo sapiens
Identifier: Q96S44
Protein name: EKC/KEOPS complex subunit TP53RK

Curated causal relations that act on it:
- AKT (protein family: AKT1, AKT2, AKT3) up-regulates TP53RK by phosphorylation at Ser250 (RLRGRKRsMVG).
  Evidence (PMID 17712528; Homo sapiens): Here we show that such an activation of prpk is mediated by another kinase, akt/pkb, which phosphorylates prpk at ser250.
- AKT1 (RAC-alpha serine/threonine-protein kinase) up-regulates TP53RK by phosphorylation at Ser250 (RLRGRKRsMVG).
  Evidence (PMID 17712528; Homo sapiens): Here we show that such an activation of prpk is mediated by another kinase, akt/pkb, which phosphorylates prpk at ser250.
- PBK (Lymphokine-activated killer T-cell-originated protein kinase) up-regulates the activity of TP53RK by phosphorylation at Ser250 (RLRGRKRsMVG).
  Evidence (PMID 28412249; Homo sapiens): In this study, we provide evidence showing that TOPK promotes metastasis of colorectal carcinoma, which is mediated through its phosphorylation of PRPK at Ser250. Therefore, we conclude that TOPK directly promotes metastasis of colorectal cancer by modulating PRPK.